Pathway figure: Putative model of high polysaccharide production in the mutated H
Paper: Key metabolism pathways and regulatory mechanisms of high polysaccharide yielding in Hericium erinaceus. Ming Gong, et al. BMC Genomics. 2021;22:160. PMC7937317, F9

Caption: Putative model of high polysaccharide production in the mutated H. erinaceus. The Ras-cAMP-PKA pathway could act as glucose signaling regulation. The dysfunction of glucose signaling regulation was due to its reduced expression of the Ras-cAMP-PKA pathway in the mutated H. erinaceus, which loses the glucose sensing and cause a long delay in the glucose response, finally resulting in the block of S phase progression. The block of S phase progression might lead to polysaccharide production by increasing the activity of the pathways involved in polysaccharide production. Glyoxylate cycle module and glycolysis module in Fig. f participate in the production of the glucose-6p, such as the role of MAF1, MLS1, PGK1 in the two modules. Glucose-6p connects to the pathways involved in producing repeat units through the MPBP in Fig. c, such as the role of GAL10 in the conversion from UDP-Glucose to UDP-Galactose. The block of S phase progression might interact with the reduced protein translation in the mutated H. erinaceus through SCH9. The image depicted in Fig. 9 is our own
